Ortholog: novobiocin biosynthesis protein NovK
KEGG ortholog K12704
Symbol: novK

Reactions catalysed
* beta-Hydroxy-L-tyrosyl-[pcp] <=> beta-Keto-L-tyrosyl-[pcp] (R06753)

Pathways
* Novobiocin biosynthesis (map00401)
* Metabolic pathways (map01100)
* Biosynthesis of secondary metabolites (map01110)

References
* Pacholec M et al. NovJ/NovK catalyze benzylic oxidation of a beta-hydroxyl tyrosyl-S-pantetheinyl enzyme during aminocoumarin ring formation in novobiocin biosynthesis. Biochemistry 44:12819-26 (2005) doi:10.1021/bi051297m
